# Methylcytosine dioxygenase TET1 (gene TET1, UniProt Q8NFU7, HMDBP11972, locus 10q21); also called CXXC-type zinc finger protein 6, Leukemia-associated protein with a CXXC domain, Ten-eleven translocation 1 gene protein

Organism: Homo sapiens
EC: 1.14.11.80
Specific function: Dioxygenase that catalyzes the conversion of the modified genomic base 5-methylcytosine (5mC) into 5-hydroxymethylcytosine (5hmC). Might initiate a process leading to cytosine demethylation through deamination into 5-hydroxymethyluracil (5hmU) and subsequent replacement by unmethylated cytosine by the base excision repair system. Methylation at the C5 position of cytosine bases is an epigenetic modification of the mammalian genome which plays an important role in transcriptional regulation. Preferentially binds to CpG-rich sequences at promoters of both transcriptionally active and polycomb-repressed genes. By controlling the levels of 5mC and 5hmC at gene promoters, it may regulate the gene expression silencing induced by cytosine methylation. May have a dual function by also repressing the expression of a subset of genes through recruitment of transcriptional repressors to promoters. Involved in the balance between pluripotency and lineage commitment of cells it plays a role in embryonic stem cells maintenance and inner cell mass cell specification.
Domains: Tet_JBP (PF12851)

## Reactions
DNA 5-methylcytosine + Oxoglutaric acid + Oxygen = DNA 5-hydroxymethylcytosine + Succinic acid + CO(2) (experimental data)

## Associated metabolites
Oxoglutaric acid; Oxygen; Succinic acid; 5-Formylcytosine

## Pathways
The oncogenic action of 2-hydroxyglutarate (SMP02291); The oncogenic action of D-2-hydroxyglutarate in  Hydroxygluaricaciduria (SMP02359); The Oncogenic Action of Fumarate (SMP02295); The oncogenic action of L-2-hydroxyglutarate in  Hydroxygluaricaciduria (SMP02358); The Oncogenic Action of Succinate (SMP02292)

## Gene Ontology
Biological process: chromatin modification; inner cell mass cell differentiation; stem cell maintenance; negative regulation of methylation-dependent chromatin silencing; DNA demethylation; transcription, DNA-dependent
Cellular component: nucleus
Molecular function: structure-specific DNA binding; zinc ion binding; iron ion binding; methylcytosine dioxygenase activity; oxidoreductase activity, acting on single donors with incorporation of molecular oxygen, incorporation of two atoms of oxygen